Equation: N(6)-D-ribulosyl-L-lysyl-[protein] + ATP = N(6)-(3-O-phospho-D-ribulosyl)-L-lysyl-[protein] + ADP + H(+)
Left side:
- N(6)-D-ribulosyl-L-lysyl-[protein]: GENERIC:12103; reactive part N(6)-D-ribulosyl-L-lysine residue (CHEBI:90418)
- ATP [ATP(4−)]: CHEBI:30616; formula C10H12N5O13P3, charge -4; SMILES Nc1ncnc2c1ncn2[C@@H]1O[C@H](COP(=O)([O-])OP(=O)([O-])OP(=O)([O-])[O-])[C@@H](O)[C@H]1O
Right side:
- N(6)-(3-O-phospho-D-ribulosyl)-L-lysyl-[protein]: GENERIC:12104; reactive part N(6)-(3-O-phospho-D-ribulosyl)-L-lysine residue (CHEBI:90420)
- ADP [ADP(3−)]: CHEBI:456216; formula C10H12N5O10P2, charge -3; SMILES Nc1ncnc2c1ncn2[C@@H]1O[C@H](COP(=O)([O-])OP(=O)([O-])[O-])[C@@H](O)[C@H]1O
- H(+) [hydron]: CHEBI:15378; formula H, charge 1; SMILES [H+]
Reaction SMILES (left to right): *N[C@@H](CCCC[NH2+]CC(=O)[C@H](O)[C@H](O)CO)C(*)=O.NC1=NC=NC2=C1N=CN2[C@@H]1O[C@H](COP(=O)([O-])OP(=O)([O-])OP(=O)([O-])[O-])[C@@H](O)[C@H]1O>>*N[C@@H](CCCC[NH2+]CC(=O)[C@H](OP(=O)([O-])[O-])[C@H](O)CO)C(*)=O.NC1=NC=NC2=C1N=CN2[C@@H]1O[C@H](COP(=O)([O-])OP(=O)([O-])[O-])[C@@H](O)[C@H]1O.[H+]
Status: approved, chemically balanced.

Enzymes curated in Swiss-Prot (11 proteins, 9 organisms):
- Arabidopsis thaliana (Mouse-ear cress): At3g61080 (Q9LEW8; physiological direction left-to-right; experimental; PMID:15705060)
- Enterococcus faecium (strain ATCC BAA-472 / TX0016 / DO): HMPREF0351_12196 (Q3XZZ9; physiological direction left-to-right; experimental; PMID:17681011)
- Homo sapiens (Human): FN3K (Q9H479; physiological direction left-to-right; experimental; PMID:14633848); FN3KRP (Q9HA64; physiological direction left-to-right; experimental; PMID:14633848, PMID:15137908)
- Lactiplantibacillus plantarum (strain ATCC BAA-793 / NCIMB 8826 / WCFS1) (Lactobacillus plantarum): lp_1983 (F9UPU7; physiological direction left-to-right; experimental; PMID:17681011)
- Staphylococcus aureus (strain NCTC 8325 / PS 47): SAOUHSC_02908 (Q2FV31; physiological direction left-to-right; experimental; PMID:17681011)
- Thermus thermophilus (strain ATCC 27634 / DSM 579 / HB8): TTHA1179 (Q5SJ35; physiological direction left-to-right; experimental; PMID:17681011)
- Mus musculus (Mouse): Fn3krp (Q8K274; physiological direction left-to-right; by similarity); Fn3k (Q9ER35; physiological direction left-to-right; by similarity)
- Oryza sativa subsp. indica (Rice): OsI_09747 (A2XBT1; physiological direction left-to-right; by similarity)
- Oryza sativa subsp. japonica (Rice): Os03g0117800 (Q10SM2; physiological direction left-to-right; by similarity)

Literature: PMID:18637789, PMID:14633848, PMID:15705060

Enzyme classification: EC 2.7.1.172, protein-ribulosamine 3-kinase
Gene Ontology function: GO:0102193 protein-ribulosamine 3-kinase activity
Cross-references: MetaCyc RXN-12003
Rhea entry RHEA:48432.
